choloyl-CoA hydrolase
Rhea reaction RHEA:14541

Enzyme classification: EC 3.1.2.27, choloyl-CoA hydrolase
Equation: choloyl-CoA + H2O = cholate + CoA + H(+)
Left side:
- choloyl-CoA [choloyl-CoA(4−)]: CHEBI:57373; formula C45H70N7O20P3S, charge -4; SMILES C[C@H](CCC(=O)SCCNC(=O)CCNC(=O)[C@H](O)C(C)(C)COP(=O)([O-])OP(=O)([O-])OC[C@H]1O[C@@H](n2cnc3c(N)ncnc32)[C@H](O)[C@@H]1OP(=O)([O-])[O-])[C@H]1CC[C@H]2[C@@H]3[C@H](O)C[C@@H]4C[C@H](O)CC[C@]4(C)[C@H]3C[C@H](O)[C@]12C
- H2O [water]: CHEBI:15377; formula H2O, charge 0; SMILES O
Right side:
- cholate: CHEBI:29747; formula C24H39O5, charge -1; SMILES C[C@H](CCC(=O)[O-])[C@H]1CC[C@H]2[C@@H]3[C@H](O)C[C@@H]4C[C@H](O)CC[C@]4(C)[C@H]3C[C@H](O)[C@]12C
- CoA [coenzyme A(4−)]: CHEBI:57287; formula C21H32N7O16P3S, charge -4; SMILES CC(C)(COP(=O)([O-])OP(=O)([O-])OC[C@H]1O[C@@H](n2cnc3c(N)ncnc32)[C@H](O)[C@@H]1OP(=O)([O-])[O-])[C@@H](O)C(=O)NCCC(=O)NCCS
- H(+) [hydron]: CHEBI:15378; formula H, charge 1; SMILES [H+]
Reaction SMILES (left to right): [H][C@@]12C[C@H](O)CC[C@]1(C)[C@@]1([H])C[C@H](O)[C@@]3(C)[C@@]([H])(CC[C@]3([H])[C@]([H])(C)CCC(=O)SCCNC(=O)CCNC(=O)[C@H](O)C(C)(C)COP(=O)([O-])OP(=O)([O-])OC[C@H]3O[C@@H](N4C=NC5=C4N=CN=C5N)[C@H](O)[C@@H]3OP(=O)([O-])[O-])[C@]1([H])[C@H](O)C2.[H]O[H]>>[H][C@@]12C[C@H](O)CC[C@]1(C)[C@@]1([H])C[C@H](O)[C@@]3(C)[C@@]([H])(CC[C@]3([H])[C@H](C)CCC(=O)[O-])[C@]1([H])[C@H](O)C2.CC(C)(COP(=O)([O-])OP(=O)([O-])OC[C@H]1O[C@@H](N2C=NC3=C2N=CN=C3N)[C@H](O)[C@@H]1OP(=O)([O-])[O-])[C@@H](O)C(=O)NCCC(=O)NCCS.[H+]
Status: approved, chemically balanced.
Gene Ontology function: GO:0033882 choloyl-CoA hydrolase activity
Cross-references: MetaCyc 3.1.2.27-RXN; Reactome R-HSA-193385.3; KEGG R07296
Specific form of: an acyl-CoA + H2O = a carboxylate + CoA + H(+) (RHEA:70423)

Enzymes curated in Swiss-Prot (7 proteins, 4 organisms):
- Clostridium scindens (strain JCM 10418 / VPI 12708): baiF, Bile acid CoA-transferase BaiF (P19413; physiological direction left-to-right; experimental; PMID:9869646)
- Homo sapiens (Human): ACOT8, Acyl-coenzyme A thioesterase 8 (O14734; physiological direction left-to-right; by similarity); BAAT, Bile acid-CoA:amino acid N-acyltransferase (Q14032; physiological direction left-to-right; experimental; PMID:12239217, PMID:12810727, PMID:8034703)
- Mus musculus (Mouse): Acot8, Acyl-coenzyme A thioesterase 8 (P58137; physiological direction left-to-right; experimental; PMID:11673457); Baat, Bile acid-CoA:amino acid N-acyltransferase (Q91X34; physiological direction left-to-right; by similarity)
- Rattus norvegicus (Rat): Baat, Bile acid-CoA:amino acid N-acyltransferase (Q63276; physiological direction left-to-right; by similarity); Acot8, Acyl-coenzyme A thioesterase 8 (Q8VHK0; physiological direction left-to-right; experimental; PMID:11785945)

Literature: PMID:9869646, PMID:11785945, PMID:11673457, PMID:8034703, PMID:12810727
